RPD3 (SGD:S000005274)
GO-CAM causal activity model. Organism: Saccharomyces cerevisiae S288C.

Annotated activities:
- RPD3 has histone deacetylase activity [PMID 9512514]
- RPD3 acts in positive regulation of transcription by RNA polymerase II (part of cellular response to heat; input ALD3) [PMID 20398213]
- RPD3 acts in regulation of DNA-templated DNA replication initiation [PMID 12453428]
- RPD3 acts in rDNA chromatin condensation [PMID 31553911]
- RPD3 acts in negative regulation of transcription by RNA polymerase II (part of cellular response to nitrogen starvation; input ATG9; input ATG7; input ATG1; input ATG14; input ATG8) [PMID 24881874]
- RPD3 acts in positive regulation of transcription by RNA polymerase II (part of cellular response to heat; input PNS1) [PMID 20398213]
- RPD3 acts in positive regulation of transcription by RNA polymerase II [PMID 17210643]
- RPD3 acts in negative regulation of transcription by RNA polymerase II (part of cellular response to heat; input GAR1) [PMID 20398213]
- RPD3 acts in regulation of transcription by RNA polymerase II (part of G2/M transition of mitotic cell cycle) [PMID 17908798]
- RPD3 acts in negative regulation of rDNA heterochromatin formation [PMID 10082585]
- RPD3 acts in negative regulation of silent mating-type cassette heterochromatin formation [PMID 10388812]
- RPD3 acts in negative regulation of transcription by RNA polymerase I [PMID 19270272]
- RPD3 acts in negative regulation of transcription by RNA polymerase II (part of cellular response to heat; input MAK5) [PMID 20398213]
- RPD3 acts in negative regulation of transcription by RNA polymerase II (part of cellular response to heat; input RPL16A) [PMID 20398213]
- RPD3 acts in negative regulation of transcription by RNA polymerase II (part of cellular response to heat; input KRI1) [PMID 20398213]
- RPD3 acts in negative regulation of reciprocal meiotic recombination [PMID 18515193]
- RPD3 acts in negative regulation of transcription by RNA polymerase II (part of cellular response to heat; input HSP150) [PMID 20398213]
- RPD3 acts in negative regulation of transcription by RNA polymerase II (input acetate; input IME1) [PMID 24358376]
- RPD3 acts in positive regulation of macroautophagy [PMID 22539722]
- RPD3 acts in protein localization to nucleolar rDNA repeats [PMID 17203076]
- RPD3 acts in nucleophagy [PMID 31553911]
- RPD3 acts in positive regulation of transcription by RNA polymerase II (part of cellular response to heat; input TPS1) [PMID 20398213]
- RPD3 acts in positive regulation of transcription by RNA polymerase II (part of cellular response to heat; input CTT1) [PMID 20398213]
- RPD3 acts in negative regulation of transcription by RNA polymerase II [PMID 16314178]
- RPD3 acts in negative regulation of transcription by RNA polymerase II (part of meiotic cell cycle) [PMID 17158929]
- RPD3 acts in regulation of transcription by RNA polymerase II (part of G1/S transition of mitotic cell cycle) [PMID 19823668]
- RPD3 acts in transcription elongation by RNA polymerase II [PMID 19948887]
- RPD3 acts in negative regulation of transcription by RNA polymerase II (part of cellular response to heat; input SED1) [PMID 20398213]
- RPD3 has transcription coactivator activity; input HMF1 [PMID 14737171]
- RPD3 has transcription coactivator activity [PMID 14737171]
- RPD3 has transcription corepressor activity [PMID 9150136]
- RPD3 has transcription corepressor activity; input SIN3 [PMID 9150136]
- RPD3 has zinc ion binding [PMID 30358795]
Other statements:
- RPD3 (located in nuclear periphery) [PMID 25817432]
- RPD3 (part of Rpd3L complex) [PMID 19040720]
- RPD3 (part of Rpd3L-Expanded complex) [PMID 19040720]
- RPD3 (part of Rpd3S complex) [PMID 16286007]
- RPD3 (part of Sin3-type complex) [PMID 9234741]
- RPD3 (part of Snt2C complex) [PMID 19040720]
- RPD3 (part of histone deacetylase complex) [PMID 8962081]